Organism: Homo sapiens
Source: CORUM
Cell line: HEK 293 cells
Purification: molecular sieving; pull down
Reference: PMID 17255108

Subunits (3):
- ELN (elastin): Elastin
- FBLN2 (fibulin 2): Fibulin-2
- FBN1 (fibrillin 1): Fibrillin-1

Complex: ELN-FBLN2-FBN1 complex
Fibulins 2 and Fibulin 5 can act as adaptors between Fibrillin-1 and (Tropo-) elastin.
Functions: microfibril binding
